Research progress on drugs targeting the TGFB signaling pathway in fibrotic diseases
Research progress on drugs targeting the TGF-β signaling pathway in fibrotic diseases. Ning Shi, et al. Immunol Res. 2022;70(3):276-288. PMC9197809, F1

Schematic diagram of TGF-β signaling pathway. A Synthesis of TGF-β precursor and activation of mature TGF β. In the cytoplasm, SLC and LTBP combine to form a large latent complex (LLC) that is secreted into the peripheral circulation of the cells. LTBP can mediate the non-covalent binding of LLC to fibrillin and promote the release of TGF-β by different means such as proteases, integrins, pH, and reactive oxygen species-mediated ways as mentioned above. B Nonclassical Smad signaling pathway mediated by TGF-β. TGF-β phosphorylates downstream adaptor molecules such as RhoA, Ras, TAK1, and P13K and activates the downstream signal amplification cascade including MKKs and MEKs, JNK/SPAK, p38, and other pathways. C Classical Smad signaling pathway mediated by TGF-β. TβRIII presents TGF-β to TβRII, and TβRII combined with TGF-β recruits and phosphorylates TβRI. Finally, the dimerized TβRI and the dimerized TβRII are cross-linked and then trigger the intracellular TGF-β signaling pathway

Possible Homo sapiens genes, matched automatically to the figure's text: TRAF4, GRB2, GART, CDC42, PAK2, RHO, TGFBR1
